Pathway figure: Hypothesis and Theory: Characterizing Abnormalities of Energy Metabolism Using a Cellular Platform as a Personalized Medicine Approach for Alzheimer’s Disease
Paper: Hypothesis and Theory: Characterizing Abnormalities of Energy Metabolism Using a Cellular Platform as a Personalized Medicine Approach for Alzheimer’s Disease. Woo-In Ryu, et al. Front Cell Dev Biol. 2021;9:697578. PMC8363296, F1

Caption: Schematic representation of cellular energy flow and substrate metabolism [adapted from ]. Red indicates bioenergetic processes and “branch points” where changes in late-onset Alzheimer’s disease (LOAD) cells occur as described in the text. Small script indicates LOAD-associated reductions and large script indicates increases in bioenergetic cell functions. A key metabolite is glucose whose uptake is controlled by INS/IGF-1 signaling and which is processed through glycolysis to pyruvate and may be converted to lactate. Lactate can be converted back to pyruvate, which is used in the mitochondria to produce Acetyl-CoA and oxaloacetate to fuel the citric acid cycle (CAC) that generates the reducing agents FADH2 and NADH. NADH is the reduced form of NAD+ that is newly synthesized or recycled and serves as a proton and electron transfer molecule. The protons and electrons carried by NADH and FADH2 are used to generate a proton gradient in the electron transfer chain (ETC), which includes complexes I–V, coenzyme Q, and cytochrome C, and leads to the production of ATP by OxPhos that produces H2O and reactive oxygen species (ROS). Because glycolytically produced cytosolic NADH cannot pass the outer mitochondrial membrane, protons and electrons are transported through the glycerol-3-phosphate (G3P) shuttle and malate aspartate shuttle (MAS) which generate FADH2 in the intermembrane space and NADH in the mitochondrial matrix, respectively. Fatty acids are transported to the mitochondria through carnitine carriers and their metabolism in β-oxidation is an alternative pathway to produce FADH2, NADH, ATP, and Acetyl-CoA. The pentose phosphate pathway (PPP) produces ribose-5- and xylulose-5-phosphate leading to the reduction of NAPD+ to NAPDH that is used for fatty acid biosynthesis and regeneration of reduced glutathione (GSH) to neutralize ROS.
